Acetylthiocholine
Chlorocebus aethiops, Comparative Toxicogenomics Database, MeSH D000122

Interactions in context:
- ACHE protein results in increased hydrolysis of Acetylthiocholine (PMID 22407886)
